Organism: Homo sapiens
Source: CollecTRI2
Regulator class: candidate transcription cofactor
Content: signed links from curated resources and from text mining of abstracts (ExTRI2); counts in brackets are statements of an increase or a decrease

Repressed targets (2):
- H2AX (H2A.X variant histone): ExTRI2; PMID 34799992
- TP53 (tumor protein p53): ExTRI2 (1 up, 1 down); PMID 30690837, 37371478

Regulator: UBA52 (ubiquitin A-52 residue ribosomal protein fusion product 1)
